Kinetic measurements of one enzymatic reaction
Escherichia coli: oxoglutarate dehydrogenase (succinyl-transferring) (EC 1.2.4.2). Source: Variant tricarboxylic acid cycle in Mycobacterium tuberculosis: identification of alpha-ketoglutarate decarboxylase (PMID 16027371).
  forward direction; cofactor Mg2+, Thiamine diphosphate

Reaction: NADP+ + Coenzyme A + 2-Oxoglutarate <-> H+ + NADPH + CO2 + Succinyl-CoA (SABIO-RK)